MNXR117708: propanoyl-CoA C-acyltransferase

Reaction: 3-oxochol-4-en-24-oyl-CoA + propanoyl-CoA = CoA + 3,24-dioxocholest-4-en-26-oyl-CoA
Mass and charge balanced.
EC numbers: 2.3.1.176 (propanoyl-CoA C-acyltransferase)

The same reaction in each source database:
- MetaCyc RXN-12706: 3-oxochol-4-en-24-oyl-CoA + propanoyl-CoA <= 3,24-dioxocholest-4-en-26-oyl-CoA + coenzyme A
- ModelSEED rxn23122 (propanoyl-CoA C-acyltransferase; RXN-12706.c): CoA + 3,24-dioxocholest-4-en-26-oyl-CoA = Propionyl-CoA + 3-oxochol-4-en-24-oyl-CoA
